Organism: Bacillus subtilis 168
Source: CoryneRegNet 7

Targets (1):
Operon starting at BSU_06150
  - gutB (BSU_06150), glucitol (sorbitol) dehydrogenase: site ATAAAAGTACAGTGCCGCTGTCCTTTTAT, experimental (DBTBS), PMID 8195087, 8195086, 11118449

Regulon: gutR regulon
Regulator gene: BSU_06140, transcriptional regulator of the glucitol operon
